Paraquat (part 2 of 8)
Rattus norvegicus, Comparative Toxicogenomics Database, MeSH D010269

- NFE2L2 mutant form inhibits the reaction [Paraquat results in increased expression of BAX mRNA] (PMID 22678742)
- [Paraquat co-treated with Decitabine] results in increased expression of BAX protein (PMID 22796470)
- Paraquat results in increased expression of and affects the localization of BAX protein (PMID 25947082)
- Resveratrol inhibits the reaction [MIR136 promotes the reaction [Paraquat results in increased expression of BAX protein]] (PMID 35236239)
- Resveratrol inhibits the reaction [Paraquat results in increased expression of BAX protein] (PMID 35236239)
- tanshinone II A sodium sulfonate inhibits the reaction [Paraquat results in increased expression of BAX mRNA] (PMID 30112919)
- tanshinone II A sodium sulfonate inhibits the reaction [Paraquat results in increased expression of BAX protein] (PMID 30112919)
- Thalidomide inhibits the reaction [Paraquat results in increased expression of BAX protein] (PMID 33015978)
- Anthocyanins inhibits the reaction [Paraquat results in decreased expression of BCL2 mRNA] (PMID 30403199)
- Anthocyanins inhibits the reaction [Paraquat results in decreased expression of BCL2 protein] (PMID 30403199)
- Docosahexaenoic Acids inhibits the reaction [Paraquat results in decreased expression of BCL2 protein] (PMID 12714668)
- fasudil inhibits the reaction [Paraquat results in decreased expression of BCL2 mRNA] (PMID 30088170)
- ginkgolide C inhibits the reaction [Paraquat results in decreased expression of BCL2 protein] (PMID 35707280)
- HDAC6 protein inhibits the reaction [Thalidomide inhibits the reaction [Paraquat results in decreased expression of BCL2 protein]] (PMID 33015978)
- MIR136 promotes the reaction [Paraquat results in decreased expression of BCL2 protein] (PMID 35236239)
- MIR141 promotes the reaction [Thalidomide inhibits the reaction [Paraquat results in decreased expression of BCL2 protein]] (PMID 33015978)
- NFE2L2 mutant form inhibits the reaction [Paraquat results in decreased expression of BCL2 mRNA] (PMID 22678742)
- [Paraquat co-treated with Decitabine] results in decreased expression of BCL2 protein (PMID 22796470)
- Resveratrol inhibits the reaction [MIR136 promotes the reaction [Paraquat results in decreased expression of BCL2 protein]] (PMID 35236239)
- Resveratrol inhibits the reaction [Paraquat results in decreased expression of BCL2 protein] (PMID 35236239)
- tanshinone II A sodium sulfonate inhibits the reaction [Paraquat results in decreased expression of BCL2 protein] (PMID 30112919)
- tanshinone II A sodium sulfonate promotes the reaction [Paraquat results in increased expression of BCL2 mRNA] (PMID 30112919)
- Thalidomide inhibits the reaction [Paraquat results in decreased expression of BCL2 protein] (PMID 33015978)
- BCL2L1 gene mutant form results in decreased susceptibility to Paraquat (PMID 10970895)
- ginkgolide C inhibits the reaction [Paraquat results in decreased expression of BCL2L1 protein] (PMID 35707280)
- [BDNF protein co-treated with MF63 compound co-treated with Estradiol] inhibits the reaction [Paraquat results in increased phosphorylation of MAPT protein] (PMID 32738378)
- [BDNF protein co-treated with MF63 compound] promotes the reaction [Estradiol inhibits the reaction [Paraquat results in increased phosphorylation of MAPT protein]] (PMID 32738378)
- BDNF protein inhibits the reaction [Paraquat results in increased phosphorylation of MAPT protein] (PMID 32738378)
- [Estradiol co-treated with MF63 compound] inhibits the reaction [Paraquat results in decreased expression of BDNF protein] (PMID 32738378)
- Estradiol inhibits the reaction [Paraquat results in decreased expression of BDNF protein] (PMID 32738378)
- MF63 compound inhibits the reaction [Paraquat results in decreased expression of BDNF protein] (PMID 32738378)
- naringenin inhibits the reaction [Paraquat results in decreased expression of BDNF mRNA] (PMID 34655599)
- [Paraquat co-treated with Maneb] results in decreased expression of BDNF mRNA (PMID 27460631, 33368748)
- [Paraquat co-treated with Maneb] results in decreased expression of BDNF protein (PMID 27460631, 33368748)
- Taurine inhibits the reaction [[Paraquat co-treated with Maneb] results in decreased expression of BDNF mRNA] (PMID 33368748)
- Taurine inhibits the reaction [[Paraquat co-treated with Maneb] results in decreased expression of BDNF protein] (PMID 33368748)
- [Paraquat co-treated with Maneb] results in decreased expression of CAMP mRNA (PMID 27460631)
- Paraquat results in increased expression of and results in increased activity of CAPN1 protein (PMID 22678742)
- Paraquat results in increased expression of and results in increased activity of CAPN2 protein (PMID 22678742)
- Glyburide inhibits the reaction [Paraquat results in increased expression of CASP1 protein] (PMID 25338942)
- NFE2L2 protein affects the reaction [Paraquat results in increased cleavage of CASP1 protein] (PMID 32064027)
- NFE2L2 protein affects the reaction [[sodium bisulfide results in increased abundance of Hydrogen Sulfide] inhibits the reaction [Paraquat results in increased cleavage of CASP1 protein]] (PMID 32064027)
- procyanidin B2 inhibits the reaction [Paraquat results in increased expression of CASP1 protein] (PMID 30025709)
- [sodium bisulfide results in increased abundance of Hydrogen Sulfide] inhibits the reaction [Paraquat results in increased cleavage of CASP1 protein] (PMID 32064027)
- Sodium Salicylate inhibits the reaction [Paraquat results in decreased activity of CASP1 protein] (PMID 17561093)
- Minocycline results in decreased degradation of [Paraquat results in increased expression of CASP12 protein] (PMID 22245251)
- NFE2L2 mutant form inhibits the reaction [Paraquat results in increased expression of CASP12 mRNA] (PMID 22678742)
- Acetylcysteine inhibits the reaction [Paraquat results in increased cleavage of CASP3 protein] (PMID 25947082)
- aspirin eugenol ester inhibits the reaction [Paraquat results in increased activity of CASP3 protein] (PMID 33592258)
- calpeptin inhibits the reaction [Paraquat results in increased cleavage of CASP3 protein] (PMID 25947082)
- Cyclosporine inhibits the reaction [Paraquat results in increased cleavage of CASP3 protein] (PMID 25947082)
- Dibucaine inhibits the reaction [Paraquat results in increased cleavage of CASP3 protein] (PMID 25947082)
- diphenyleneiodonium inhibits the reaction [Paraquat results in increased cleavage of CASP3 protein] (PMID 25947082)
- Edaravone inhibits the reaction [Paraquat results in increased cleavage of CASP3 protein] (PMID 25947082)
- epigallocatechin gallate inhibits the reaction [Paraquat results in increased activity of CASP3 protein] (PMID 17936647)
- fasudil inhibits the reaction [Paraquat results in increased expression of CASP3 mRNA] (PMID 30088170)
- ginkgolide C inhibits the reaction [Paraquat results in increased expression of CASP3 protein] (PMID 35707280)
- Minocycline inhibits the reaction [Paraquat results in increased cleavage of CASP3 protein] (PMID 22245251)
- MIR136 promotes the reaction [Paraquat results in increased cleavage of CASP3 protein] (PMID 35236239)
- naringenin inhibits the reaction [Paraquat results in increased expression of CASP3 mRNA] (PMID 34655599)
- NFE2L2 mutant form inhibits the reaction [Paraquat results in increased activity of CASP3 protein] (PMID 22678742)
- Paraquat promotes the reaction [Zinc results in decreased expression of CASP3 protein] (PMID 32060784)
- Resveratrol inhibits the reaction [MIR136 promotes the reaction [Paraquat results in increased cleavage of CASP3 protein]] (PMID 35236239)
- Resveratrol inhibits the reaction [Paraquat results in increased cleavage of CASP3 protein] (PMID 35236239)
- Sodium Salicylate inhibits the reaction [Paraquat results in increased activity of CASP3 protein] (PMID 17561093)
- U 74389F inhibits the reaction [Paraquat results in increased cleavage of CASP3 protein] (PMID 25947082)
- Zinc promotes the reaction [Paraquat results in decreased expression of CASP3 protein] (PMID 32060784)
- NFE2L2 mutant form inhibits the reaction [Paraquat results in increased activity of CASP7 protein] (PMID 22678742)
- MIR136 promotes the reaction [Paraquat results in increased expression of CASP8 protein] (PMID 35236239)
- Resveratrol inhibits the reaction [MIR136 promotes the reaction [Paraquat results in increased expression of CASP8 protein]] (PMID 35236239)
- Resveratrol inhibits the reaction [Paraquat results in increased expression of CASP8 protein] (PMID 35236239)
- Sodium Salicylate inhibits the reaction [Paraquat results in increased activity of CASP8 protein] (PMID 17561093)
- ginkgolide C inhibits the reaction [Paraquat results in increased expression of CASP9 protein] (PMID 35707280)
- Paraquat promotes the reaction [Zinc results in decreased expression of CASP9 protein] (PMID 32060784)
- Zinc promotes the reaction [Paraquat results in decreased expression of CASP9 protein] (PMID 32060784)
- betanin inhibits the reaction [Paraquat results in decreased activity of CAT protein] (PMID 24799198)
- Curcumin inhibits the reaction [Paraquat results in decreased activity of CAT protein] (PMID 25169090)
- embelin inhibits the reaction [Paraquat results in decreased expression of CAT protein] (PMID 32020686)
- Gallic Acid inhibits the reaction [Paraquat results in decreased activity of CAT protein] (PMID 32734364)
- ginkgolide C inhibits the reaction [Paraquat results in decreased expression of CAT protein] (PMID 35707280)
- [Maneb co-treated with Paraquat] results in increased expression of CAT mRNA (PMID 29859004)
- [Mifepristone co-treated with Paraquat] results in decreased activity of CAT protein (PMID 24812154)
- naringenin inhibits the reaction [Paraquat results in increased activity of CAT protein] (PMID 34655599)
- NFE2L2 protein inhibits the reaction [[Mifepristone co-treated with Paraquat] results in decreased activity of CAT protein] (PMID 24812154)
- Paraquat promotes the reaction [Zinc Sulfate results in decreased activity of CAT protein] (PMID 20553223)
- [Paraquat results in increased abundance of Reactive Oxygen Species] which results in increased expression of CAT mRNA (PMID 24376630)
- pirfenidone inhibits the reaction [Paraquat results in decreased activity of CAT protein] (PMID 28696894, 28921394)
- Plant Extracts inhibits the reaction [Paraquat results in increased activity of CAT protein] (PMID 19486935)
- [Prednisolone co-treated with pirfenidone] inhibits the reaction [Paraquat results in decreased activity of CAT protein] (PMID 28921394)
- Unithiol promotes the reaction [Paraquat results in increased activity of CAT protein] (PMID 20095329)
- Zinc Sulfate promotes the reaction [Paraquat results in decreased activity of CAT protein] (PMID 20553223)
- CBL protein affects the reaction [Paraquat results in decreased expression of PDGFRA protein] (PMID 17298174)
- Ambroxol affects the reaction [Paraquat results in increased expression of CCL2 mRNA] (PMID 21921364)
- [Paraquat results in increased abundance of Reactive Oxygen Species] which results in increased secretion of CCL2 protein (PMID 24376630)
- SB 203580 inhibits the reaction [[Paraquat results in increased abundance of Reactive Oxygen Species] which results in increased secretion of CCL2 protein] (PMID 24376630)
- LY2109761 inhibits the reaction [Paraquat results in increased expression of CCN2 mRNA] (PMID 33000210)
- LY2109761 inhibits the reaction [Paraquat results in increased secretion of CCN2 protein] (PMID 33000210)
- prolinedithiocarbamate inhibits the reaction [Paraquat results in increased expression of CCN2 mRNA] (PMID 23433149)
- prolinedithiocarbamate inhibits the reaction [Paraquat results in increased expression of CCN2 protein] (PMID 23433149)
- Tacrolimus inhibits the reaction [Paraquat results in increased expression of CCN2 mRNA] (PMID 33000210)
- Tacrolimus inhibits the reaction [Paraquat results in increased secretion of CCN2 protein] (PMID 33000210)
- [Maneb co-treated with Paraquat] results in decreased expression of CCND1 mRNA (PMID 29859004)
- [Maneb co-treated with Paraquat] results in decreased expression of CCND2 mRNA (PMID 29859004)
- Anthocyanins inhibits the reaction [Paraquat results in decreased expression of CDH1 protein] (PMID 30403199)
- NFE2L2 protein promotes the reaction [Sirolimus inhibits the reaction [Paraquat results in decreased expression of CDH1 protein]] (PMID 28624451)
- Sirolimus inhibits the reaction [Paraquat results in decreased expression of CDH1 mRNA] (PMID 28624451)
- Sirolimus inhibits the reaction [Paraquat results in decreased expression of CDH1 protein] (PMID 28624451)
- sulforaphane inhibits the reaction [Paraquat results in decreased expression of CDH1 protein] (PMID 28624451)
- [Maneb co-treated with Paraquat] results in increased expression of CDKN2A mRNA (PMID 29859004)
- ginkgolide C inhibits the reaction [Paraquat results in increased expression of CKM protein] (PMID 35707280)
- 1,1-dimethylbutyl-1-deoxy-Delta(9)-THC inhibits the reaction [Paraquat results in decreased expression of CNR2 protein] (PMID 24963491)
- Ambroxol affects the reaction [Paraquat results in increased expression of COL1A1 mRNA] (PMID 21921364)
- Anthocyanins inhibits the reaction [Paraquat results in increased expression of COL1A1 mRNA] (PMID 30403199)
- [Paraquat co-treated with Oxygen] results in increased expression of COL1A1 mRNA (PMID 12882763)
- Thalidomide inhibits the reaction [Paraquat results in increased expression of COL1A1 mRNA] (PMID 26221080)
- Thalidomide inhibits the reaction [Paraquat results in increased expression of COL1A1 protein] (PMID 26221080)
- Ambroxol affects the reaction [Paraquat results in increased expression of COL3A1 mRNA] (PMID 21921364)
- Losartan inhibits the reaction [Paraquat results in increased expression of COL3A1 protein] (PMID 25233898)
- [Paraquat co-treated with Maneb] results in decreased expression of and results in decreased phosphorylation of CREB1 protein (PMID 33368748)
- [Paraquat co-treated with Maneb] results in decreased expression of CREB1 mRNA (PMID 27460631, 33368748)
- [Paraquat co-treated with Maneb] results in decreased expression of CREB1 protein (PMID 27460631)
- [Paraquat co-treated with Maneb] results in decreased expression of CREB1 protein modified form (PMID 27460631)
- Taurine inhibits the reaction [[Paraquat co-treated with Maneb] results in decreased expression of and results in decreased phosphorylation of CREB1 protein] (PMID 33368748)
- Taurine inhibits the reaction [[Paraquat co-treated with Maneb] results in decreased expression of CREB1 mRNA] (PMID 33368748)
- Febuxostat inhibits the reaction [Paraquat results in increased expression of CTNNB1 protein] (PMID 30726711)
- naringenin inhibits the reaction [Paraquat results in decreased expression of CTNNB1 mRNA] (PMID 34655599)
- [Paraquat results in increased abundance of Reactive Oxygen Species] which results in increased secretion of CXCL2 protein (PMID 24376630)
- SB 203580 inhibits the reaction [[Paraquat results in increased abundance of Reactive Oxygen Species] which results in increased secretion of CXCL2 protein] (PMID 24376630)
- Febuxostat inhibits the reaction [Paraquat results in increased expression of CXCL8 protein] (PMID 30726711)
- Acetylcysteine inhibits the reaction [[Paraquat co-treated with Maneb] results in increased expression of and results in increased activity of CYP1A2 protein] (PMID 23159886)
- Acetylcysteine inhibits the reaction [[Paraquat co-treated with Maneb] results in increased expression of CYP1A2 mRNA] (PMID 23159886)
- Acetylcysteine inhibits the reaction [Paraquat results in increased expression of and results in increased activity of CYP1A2 protein] (PMID 23159886)
- Acetylcysteine inhibits the reaction [Paraquat results in increased expression of CYP1A2 mRNA] (PMID 23159886)
- [Paraquat co-treated with Maneb] results in increased expression of and results in increased activity of CYP1A2 protein (PMID 23159886)
- [Paraquat co-treated with Maneb] results in increased expression of CYP1A2 mRNA (PMID 23159886)
- Paraquat results in increased expression of and results in increased activity of CYP1A2 protein (PMID 23159886)
- Silymarin inhibits the reaction [[Paraquat co-treated with Maneb] results in increased expression of and results in increased activity of CYP1A2 protein] (PMID 23159886)
- Silymarin inhibits the reaction [[Paraquat co-treated with Maneb] results in increased expression of CYP1A2 mRNA] (PMID 23159886)
- Silymarin inhibits the reaction [Paraquat results in increased expression of and results in increased activity of CYP1A2 protein] (PMID 23159886)
- Silymarin inhibits the reaction [Paraquat results in increased expression of CYP1A2 mRNA] (PMID 23159886)
- Acetylcysteine inhibits the reaction [[Maneb co-treated with Paraquat] results in increased expression of and results in increased activity of CYP2E1 protein] (PMID 23159886)
- Acetylcysteine inhibits the reaction [[Paraquat co-treated with Maneb] results in increased expression of CYP2E1 mRNA] (PMID 23159886)
- Acetylcysteine inhibits the reaction [Paraquat results in increased expression of and results in increased activity of CYP2E1 protein] (PMID 23159886)
- Acetylcysteine inhibits the reaction [Paraquat results in increased expression of CYP2E1 mRNA] (PMID 23159886)
- [Maneb co-treated with Paraquat] results in increased expression of and results in increased activity of CYP2E1 protein (PMID 23159886)
- [Maneb co-treated with Paraquat] results in increased expression of CYP2E1 mRNA (PMID 23159886)
- Paraquat promotes the reaction [Zinc Sulfate results in increased expression of CYP2E1 mRNA] (PMID 20553223)
- Paraquat results in increased expression of and results in increased activity of CYP2E1 protein (PMID 23159886)
- Silymarin inhibits the reaction [[Maneb co-treated with Paraquat] results in increased expression of and results in increased activity of CYP2E1 protein] (PMID 23159886)
- Silymarin inhibits the reaction [[Paraquat co-treated with Maneb] results in increased expression of CYP2E1 mRNA] (PMID 23159886)
- Silymarin inhibits the reaction [Paraquat results in increased expression of and results in increased activity of CYP2E1 protein] (PMID 23159886)
- Silymarin inhibits the reaction [Paraquat results in increased expression of CYP2E1 mRNA] (PMID 23159886)
- Zinc Sulfate promotes the reaction [Paraquat results in increased expression of CYP2E1 mRNA] (PMID 20553223)
- betanin inhibits the reaction [Paraquat results in increased expression of CYP3A2 mRNA] (PMID 24799198)
- Minocycline inhibits the reaction [Paraquat results in increased expression of DDIT3 protein] (PMID 22245251)
- NFE2L2 mutant form inhibits the reaction [Paraquat results in increased expression of DDIT3 mRNA] (PMID 22678742)
- NFE2L2 mutant form inhibits the reaction [Paraquat results in increased expression of DDIT3 protein] (PMID 22678742)
- Cyclosporine inhibits the reaction [Paraquat affects the localization of DIABLO protein] (PMID 25947082)
- Dibucaine inhibits the reaction [Paraquat affects the localization of DIABLO protein] (PMID 25947082)
- diphenyleneiodonium inhibits the reaction [Paraquat affects the localization of DIABLO protein] (PMID 25947082)
- epigallocatechin gallate inhibits the reaction [Paraquat results in increased expression of DIABLO protein] (PMID 17936647)
- Estradiol inhibits the reaction [Paraquat results in decreased expression of DLG4 protein] (PMID 31715309)
- naringenin inhibits the reaction [Paraquat results in decreased expression of DRD2 mRNA] (PMID 34655599)
- green tea extract AR25 inhibits the reaction [Paraquat results in increased expression of EDN1 mRNA] (PMID 17235729)
- green tea extract AR25 inhibits the reaction [Paraquat results in increased expression of EDN1 protein] (PMID 17235729)
- HDAC6 protein inhibits the reaction [Thalidomide inhibits the reaction [Paraquat results in increased expression of FGF2 protein]] (PMID 33015978)
- MIR141 promotes the reaction [Thalidomide inhibits the reaction [Paraquat results in increased expression of FGF2 protein]] (PMID 33015978)
- Oxygen inhibits the reaction [Paraquat results in increased expression of FGF2 mRNA] (PMID 26722498)
- Thalidomide inhibits the reaction [Paraquat results in increased expression of FGF2 protein] (PMID 33015978)
- prolinedithiocarbamate inhibits the reaction [Paraquat results in increased expression of FN1 mRNA] (PMID 23803522)
- [Paraquat co-treated with Maneb] results in decreased expression of FOS mRNA (PMID 27460631, 33368748)
- [Paraquat co-treated with Maneb] results in decreased expression of FOS protein (PMID 27460631, 33368748)
- Taurine inhibits the reaction [[Paraquat co-treated with Maneb] results in decreased expression of FOS mRNA] (PMID 33368748)
- Taurine inhibits the reaction [[Paraquat co-treated with Maneb] results in decreased expression of FOS protein] (PMID 33368748)
- FYN protein affects the reaction [Paraquat results in decreased expression of PDGFRA protein] (PMID 17298174)
- [7-nitroindazole results in decreased chemical synthesis of Nitric Oxide] inhibits the reaction [Paraquat affects the localization of GAPDH protein] (PMID 20478973)
- Selegiline inhibits the reaction [Paraquat affects the localization of GAPDH protein] (PMID 20478973)
- ginkgolide C inhibits the reaction [Paraquat results in decreased expression of GCLM protein] (PMID 35707280)
- [Paraquat results in increased abundance of Reactive Oxygen Species] which results in increased expression of GFAP protein (PMID 24376630)
- [Paraquat results in increased abundance of Reactive Oxygen Species] which results in decreased expression of GLUL protein (PMID 24376630)
- SB 203580 inhibits the reaction [[Paraquat results in increased abundance of Reactive Oxygen Species] which results in decreased expression of GLUL protein] (PMID 24376630)
- Gallic Acid inhibits the reaction [Paraquat results in increased expression of GOT1 protein] (PMID 32734364)
- Gallic Acid inhibits the reaction [Paraquat results in increased expression of GPT protein] (PMID 32734364)
- [sodium bisulfide results in increased abundance of Hydrogen Sulfide] inhibits the reaction [Paraquat results in increased expression of GPT protein] (PMID 32064027)
- Estradiol affects the reaction [Paraquat affects the expression of GPX1 protein] (PMID 31715309)
- [Maneb co-treated with Paraquat] results in increased expression of GPX1 mRNA (PMID 29859004)
- [Paraquat results in increased abundance of Reactive Oxygen Species] which results in decreased expression of GPX1 mRNA (PMID 24376630)
- Estradiol inhibits the reaction [Paraquat results in decreased expression of GRIN1 protein] (PMID 31715309)
- [Acetylcysteine co-treated with Paraquat co-treated with Maneb] results in increased activity of GSR protein (PMID 23159886)
- [Acetylcysteine co-treated with Paraquat] results in increased activity of GSR protein (PMID 23159886)
- Acetylcysteine inhibits the reaction [Paraquat promotes the reaction [Zinc Sulfate results in decreased activity of GSR protein]] (PMID 25724285)
- Acetylcysteine inhibits the reaction [Paraquat results in decreased activity of GSR protein] (PMID 25724285)
- Acetylcysteine inhibits the reaction [Zinc Sulfate promotes the reaction [Paraquat results in decreased activity of GSR protein]] (PMID 25724285)
- Acetylcysteine promotes the reaction [EUK-134 inhibits the reaction [Paraquat promotes the reaction [Zinc Sulfate results in decreased activity of GSR protein]]] (PMID 25724285)
- Acetylcysteine promotes the reaction [EUK-134 inhibits the reaction [Paraquat results in decreased activity of GSR protein]] (PMID 25724285)
- Acetylcysteine promotes the reaction [EUK-134 inhibits the reaction [Zinc Sulfate promotes the reaction [Paraquat results in decreased activity of GSR protein]]] (PMID 25724285)
- EUK-134 inhibits the reaction [Paraquat promotes the reaction [Zinc Sulfate results in decreased activity of GSR protein]] (PMID 25724285)
- EUK-134 inhibits the reaction [Paraquat results in decreased activity of GSR protein] (PMID 25724285)
- EUK-134 inhibits the reaction [Zinc Sulfate promotes the reaction [Paraquat results in decreased activity of GSR protein]] (PMID 25724285)
- EUK-134 promotes the reaction [Acetylcysteine inhibits the reaction [Paraquat promotes the reaction [Zinc Sulfate results in decreased activity of GSR protein]]] (PMID 25724285)
- EUK-134 promotes the reaction [Acetylcysteine inhibits the reaction [Paraquat results in decreased activity of GSR protein]] (PMID 25724285)
- EUK-134 promotes the reaction [Acetylcysteine inhibits the reaction [Zinc Sulfate promotes the reaction [Paraquat results in decreased activity of GSR protein]]] (PMID 25724285)
- Paraquat promotes the reaction [Zinc Sulfate results in decreased activity of GSR protein] (PMID 20553223, 25724285)
- [Silymarin co-treated with Paraquat co-treated with Maneb] results in increased activity of GSR protein (PMID 23159886)
- [Silymarin co-treated with Paraquat] results in increased activity of GSR protein (PMID 23159886)
- Zinc Sulfate promotes the reaction [Paraquat results in decreased activity of GSR protein] (PMID 20553223, 25724285)
- [Acetylcysteine co-treated with EUK-134] promotes the reaction [[Zinc Sulfate co-treated with Paraquat] results in increased activity of GSTA4 protein] (PMID 25724285)
- Acetylcysteine promotes the reaction [[Paraquat co-treated with Maneb] results in increased expression of and results in increased activity of GSTA4 protein] (PMID 23159886)
- Acetylcysteine promotes the reaction [[Paraquat co-treated with Maneb] results in increased expression of GSTA4 mRNA] (PMID 23159886)
- Acetylcysteine promotes the reaction [Paraquat results in increased expression of and results in increased activity of GSTA4 protein] (PMID 23159886)
- Acetylcysteine promotes the reaction [Paraquat results in increased expression of GSTA4 mRNA] (PMID 23159886)
- [EUK-134 co-treated with Acetylcysteine] promotes the reaction [Paraquat results in increased activity of GSTA4 protein] (PMID 25724285)
- [Paraquat co-treated with Maneb] results in increased expression of and results in increased activity of GSTA4 protein (PMID 23159886)
- [Paraquat co-treated with Maneb] results in increased expression of GSTA4 mRNA (PMID 23159886)
- Paraquat promotes the reaction [Zinc Sulfate results in increased expression of GSTA4 mRNA] (PMID 20553223, 25724285)
- Paraquat results in increased expression of and results in increased activity of GSTA4 protein (PMID 23159886)
- Silymarin promotes the reaction [[Paraquat co-treated with Maneb] results in increased expression of and results in increased activity of GSTA4 protein] (PMID 23159886)
